Cbl (Cbl proto-oncogene)
Drosophila melanogaster, UbiBrowser, known E3 ligase substrates

E3 family: RING

Substrates (1):
- Src42A (Src oncogene at 42A): PMID 29498112
